bisphenol A (part 31 of 39)
Homo sapiens, Comparative Toxicogenomics Database, MeSH C006780

- bisphenol A promotes the reaction [TET2 protein results in increased abundance of 5-hydroxymethylcytosine] (PMID 32105160)
- bisphenol A promotes the reaction [WDR5 protein binds to TET2 protein] (PMID 33022573)
- bisphenol A results in decreased expression of and results in decreased activity of TET2 protein (PMID 37315367)
- TET2 protein inhibits the reaction [bisphenol A promotes the reaction [WDR5 protein binds to TET2 protein]] (PMID 33022573)
- TET2 protein inhibits the reaction [bisphenol A results in decreased abundance of 5-hydroxymethylcytosine] (PMID 32105160)
- [bisphenol A co-treated with bisphenol S co-treated with perfluorooctanoic acid co-treated with perfluorooctane sulfonic acid] results in increased expression of TET3 mRNA (PMID 37834465)
- [bisphenol A co-treated with Fulvestrant] results in decreased methylation of TEX22 gene (PMID 31601247)
- [bisphenol A co-treated with Fulvestrant] results in decreased methylation of TEX41 gene (PMID 31601247)
- [bisphenol A co-treated with Fulvestrant] results in decreased methylation of TFAP2A gene (PMID 31601247)
- [bisphenol A co-treated with Fulvestrant] results in increased methylation of TFAP2D gene (PMID 31601247)
- [[ginger extract results in increased abundance of Oils, Volatile] which co-treated with bisphenol A] affects the expression of TFB1M protein (PMID 33376534)
- 2-(2-amino-3-methoxyphenyl)-4H-1-benzopyran-4-one inhibits the reaction [bisphenol A results in increased expression of TFF1 mRNA] (PMID 20875696)
- [bisphenol A co-treated with 4-cumylphenol] results in increased expression of TFF1 mRNA (PMID 31916403)
- [bisphenol A co-treated with Tamoxifen] results in increased expression of TFF1 mRNA (PMID 30467747)
- Cycloheximide inhibits the reaction [bisphenol A results in increased expression of TFF1 mRNA] (PMID 20875696)
- Fadrozole inhibits the reaction [bisphenol A results in increased expression of TFF1 mRNA] (PMID 15525692)
- Fulvestrant inhibits the reaction [bisphenol A results in increased expression of TGFA mRNA] (PMID 34831106)
- [bisphenol A co-treated with Tetradecanoylphorbol Acetate] results in decreased expression of TGFB1 mRNA (PMID 25128825)
- [bisphenol A co-treated with Tetradecanoylphorbol Acetate] results in decreased expression of TGFB1 protein (PMID 25128825)
- Fulvestrant inhibits the reaction [[bisphenol A co-treated with Tetradecanoylphorbol Acetate] results in decreased expression of TGFB1 protein] (PMID 25128825)
- HTS 466284 inhibits the reaction [bisphenol A results in increased expression of TGFB1 mRNA] (PMID 39809339)
- HTS 466284 inhibits the reaction [bisphenol A results in increased expression of TGFB1 protein] (PMID 39809339)
- thermozymocidin inhibits the reaction [bisphenol A results in increased expression of TGFB1 mRNA] (PMID 39809339)
- thermozymocidin inhibits the reaction [bisphenol A results in increased expression of TGFB1 protein] (PMID 39809339)
- [bisphenol A co-treated with Fulvestrant] results in increased methylation of TGM4 gene (PMID 31601247)
- [bisphenol A co-treated with Fulvestrant] results in decreased methylation of TGM5 gene (PMID 31601247)
- [bisphenol A co-treated with Fulvestrant] results in increased methylation of TGM7 gene (PMID 31601247)
- [bisphenol A co-treated with Fulvestrant] results in increased methylation of TGS1 gene (PMID 31601247)
- [bisphenol A co-treated with Fulvestrant] results in decreased methylation of THADA gene (PMID 31601247)
- Fulvestrant inhibits the reaction [bisphenol A results in increased expression of THBS1 mRNA] (PMID 34831106)
- [bisphenol A co-treated with Fulvestrant] results in decreased methylation of THBS2 gene (PMID 31601247)
- [bisphenol A co-treated with Fulvestrant] results in increased methylation of THEM5 gene (PMID 31601247)
- [[ginger extract results in increased abundance of Oils, Volatile] which co-treated with bisphenol A] affects the expression of THOC7 protein (PMID 33376534)
- bisphenol A inhibits the reaction [Triiodothyronine binds to THRA protein] (PMID 29146198)
- bisphenol A inhibits the reaction [Triiodothyronine results in increased activity of THRA protein] (PMID 12414890)
- bisphenol A analog inhibits the reaction [Triiodothyronine binds to THRB protein] (PMID 29409039)
- [bisphenol A co-treated with Fulvestrant] results in increased methylation of THRB gene (PMID 31601247)
- bisphenol A inhibits the reaction [Triiodothyronine binds to THRB protein] (PMID 29146198, 29409039)
- bisphenol A inhibits the reaction [Triiodothyronine results in increased activity of THRB protein] (PMID 12414890, 19457453, 29763311)
- [bisphenol A co-treated with Fulvestrant] affects the methylation of THSD4 gene (PMID 31601247)
- [bisphenol A co-treated with Fulvestrant] results in increased methylation of THSD7A gene (PMID 31601247)
- [bisphenol A co-treated with Fulvestrant] results in increased methylation of THSD7B gene (PMID 31601247)
- [[ginger extract results in increased abundance of Oils, Volatile] which co-treated with bisphenol A] affects the expression of THUMPD1 protein (PMID 33376534)
- [[ginger extract results in increased abundance of Oils, Volatile] which co-treated with bisphenol A] affects the expression of TIAL1 protein (PMID 33376534)
- [bisphenol A co-treated with Fulvestrant] results in increased methylation of TIGIT gene (PMID 31601247)
- 2-(4-morpholinyl)-8-phenyl-4H-1-benzopyran-4-one inhibits the reaction [bisphenol A results in increased expression of TIMP2 mRNA] (PMID 19956873)
- 2-(4-morpholinyl)-8-phenyl-4H-1-benzopyran-4-one inhibits the reaction [bisphenol A results in increased expression of TIMP2 protein] (PMID 19956873)
- Fulvestrant inhibits the reaction [bisphenol A results in increased expression of TIMP2 mRNA] (PMID 19956873)
- Fulvestrant inhibits the reaction [bisphenol A results in increased expression of TIMP2 protein] (PMID 19956873)
- [bisphenol A co-treated with Fulvestrant] results in increased methylation of TIPRL gene (PMID 31601247)
- bisphenol A results in decreased expression of and affects the localization of TJP1 protein (PMID 24532171)
- [bisphenol A co-treated with Fulvestrant] results in decreased methylation of TK2 gene (PMID 31601247)
- [Phenolsulfonphthalein deficiency co-treated with bisphenol A deficiency] results in increased expression of TLN1 protein (PMID 31629898)
- [bisphenol A co-treated with Fulvestrant] results in decreased methylation of TLN2 gene (PMID 31601247)
- endotoxin, Escherichia coli promotes the reaction [bisphenol A results in increased expression of TLR4 protein] (PMID 32080224)
- [bisphenol A co-treated with Fulvestrant] results in increased methylation of TM9SF1 gene (PMID 31601247)
- [bisphenol A co-treated with Fulvestrant] affects the methylation of TMC1 gene (PMID 31601247)
- [bisphenol A co-treated with Fulvestrant] results in increased methylation of TMC2 gene (PMID 31601247)
- [bisphenol A co-treated with Fulvestrant] results in decreased methylation of TMCC1 gene (PMID 31601247)
- [bisphenol A co-treated with Fulvestrant] results in increased methylation of TMED2 gene (PMID 31601247)
- [bisphenol A co-treated with Fulvestrant] results in decreased methylation of TMEM100 gene (PMID 31601247)
- [bisphenol A co-treated with Fulvestrant] results in increased methylation of TMEM11 gene (PMID 31601247)
- [bisphenol A co-treated with Fulvestrant] results in increased methylation of TMEM120A gene (PMID 31601247)
- [bisphenol A co-treated with Fulvestrant] results in increased methylation of TMEM123 gene (PMID 31601247)
- [bisphenol A co-treated with Fulvestrant] results in increased methylation of TMEM126A gene (PMID 31601247)
- [bisphenol A co-treated with Fulvestrant] affects the methylation of TMEM132D gene (PMID 31601247)
- [bisphenol A co-treated with Fulvestrant] results in decreased methylation of TMEM132E gene (PMID 31601247)
- [[ginger extract results in increased abundance of Oils, Volatile] which co-treated with bisphenol A] affects the expression of TMEM14C protein (PMID 33376534)
- [bisphenol A co-treated with Fulvestrant] results in increased methylation of TMEM151A gene (PMID 31601247)
- [[ginger extract results in increased abundance of Oils, Volatile] which co-treated with bisphenol A] affects the expression of TMEM161B protein (PMID 33376534)
- [bisphenol A co-treated with Fulvestrant] results in increased methylation of TMEM161B-DT gene (PMID 31601247)
- [bisphenol A co-treated with Fulvestrant] results in decreased methylation of TMEM178A gene (PMID 31601247)
- [bisphenol A co-treated with Fulvestrant] results in increased methylation of TMEM178B gene (PMID 31601247)
- [bisphenol A co-treated with Fulvestrant] results in increased methylation of TMEM182 gene (PMID 31601247)
- [bisphenol A co-treated with Fulvestrant] results in increased methylation of TMEM214 gene (PMID 31601247)
- [bisphenol A co-treated with Fulvestrant] results in decreased methylation of TMEM232 gene (PMID 31601247)
- [bisphenol A co-treated with Fulvestrant] results in decreased methylation of TMEM240 gene (PMID 31601247)
- [bisphenol A co-treated with Fulvestrant] results in increased methylation of TMEM248 gene (PMID 31601247)
- [bisphenol A co-treated with Fulvestrant] results in decreased methylation of TMEM250 gene (PMID 31601247)
- [bisphenol A co-treated with Fulvestrant] results in decreased methylation of TMEM255A gene (PMID 31601247)
- [bisphenol A co-treated with Fulvestrant] results in increased methylation of TMEM263 gene (PMID 31601247)
- [bisphenol A co-treated with Fulvestrant] results in increased methylation of TMEM272 gene (PMID 31601247)
- [bisphenol A co-treated with Fulvestrant] results in increased methylation of TMEM30CP gene (PMID 31601247)
- [ginger extract results in increased abundance of Oils, Volatile] inhibits the reaction [bisphenol A results in decreased expression of TMEM38B protein] (PMID 33376534)
- [bisphenol A co-treated with Fulvestrant] results in decreased methylation of TMEM40 gene (PMID 31601247)
- [bisphenol A co-treated with Fulvestrant] results in increased methylation of TMEM41B gene (PMID 31601247)
- [bisphenol A co-treated with Fulvestrant] results in increased methylation of TMEM44 gene (PMID 31601247)
- [bisphenol A co-treated with Fulvestrant] results in increased methylation of TMEM50B gene (PMID 31601247)
- [bisphenol A co-treated with Fulvestrant] results in decreased methylation of TMEM52 gene (PMID 31601247)
- [bisphenol A co-treated with Fulvestrant] results in decreased methylation of TMEM62 gene (PMID 31601247)
- [bisphenol A co-treated with Fulvestrant] results in increased methylation of TMEM63A gene (PMID 31601247)
- [bisphenol A co-treated with Fulvestrant] results in decreased methylation of TMEM74 gene (PMID 31601247)
- [bisphenol A co-treated with Fulvestrant] results in decreased methylation of TMEM97 gene (PMID 31601247)
- [ginger extract results in increased abundance of Oils, Volatile] inhibits the reaction [bisphenol A results in increased expression of TMOD2 protein] (PMID 33376534)
- [bisphenol A co-treated with Fulvestrant] results in increased methylation of TMPRSS2 gene (PMID 31601247)
- [bisphenol A co-treated with Fulvestrant] results in increased methylation of TMPRSS5 gene (PMID 31601247)
- [bisphenol A co-treated with Fulvestrant] results in increased methylation of TMTC2 gene (PMID 31601247)
- [bisphenol A co-treated with Fulvestrant] results in decreased methylation of TMTC4 gene (PMID 31601247)
- [bisphenol A co-treated with Quercetin metabolite] results in increased expression of TNF mRNA (PMID 36982678)
- [bisphenol A co-treated with Quercetin] results in increased expression of TNF mRNA (PMID 36982678)
- [bisphenol A co-treated with Tetradecanoylphorbol Acetate] results in increased expression of and results in increased secretion of TNF protein (PMID 25128825)
- [bisphenol A co-treated with Tetradecanoylphorbol Acetate] results in increased expression of TNF mRNA (PMID 25128825)
- bisphenol A inhibits the reaction [TNF protein results in increased expression of VCAM1 mRNA] (PMID 32559890)
- bisphenol A results in increased expression of and results in increased secretion of TNF protein (PMID 19769995, 29192164)
- Curcumin inhibits the reaction [bisphenol A results in increased expression of TNF mRNA] (PMID 29793316)
- Curcumin inhibits the reaction [bisphenol A results in increased expression of TNF protein] (PMID 29793316)
- Fulvestrant inhibits the reaction [[bisphenol A co-treated with Tetradecanoylphorbol Acetate] results in increased expression of TNF protein] (PMID 25128825)
- [naringenin co-treated with bisphenol A] results in increased expression of TNF mRNA (PMID 36235125)
- [naringenin metabolite co-treated with bisphenol A] results in increased expression of TNF mRNA (PMID 36235125)
- Phytochemicals inhibits the reaction [bisphenol A results in increased expression of TNF mRNA] (PMID 20499049)
- prolinedithiocarbamate inhibits the reaction [[bisphenol A co-treated with Tetradecanoylphorbol Acetate] results in increased expression of TNF protein] (PMID 25128825)
- U 0126 inhibits the reaction [[bisphenol A co-treated with Tetradecanoylphorbol Acetate] results in increased expression of TNF protein] (PMID 25128825)
- [bisphenol A co-treated with Fulvestrant] results in increased methylation of TNFAIP8 gene (PMID 31601247)
- [bisphenol A co-treated with Fulvestrant] results in decreased methylation of TNFRSF10A-DT gene (PMID 31601247)
- [naringenin co-treated with bisphenol A] results in increased expression of TNFRSF10B mRNA (PMID 36235125)
- [naringenin metabolite co-treated with bisphenol A] results in increased expression of TNFRSF10B mRNA (PMID 36235125)
- [naringenin co-treated with bisphenol A] results in increased expression of TNFRSF10D mRNA (PMID 36235125)
- [naringenin metabolite co-treated with bisphenol A] results in increased expression of TNFRSF10D mRNA (PMID 36235125)
- [bisphenol A co-treated with Fulvestrant] results in increased methylation of TNFRSF11B gene (PMID 31601247)
- bisphenol A promotes the reaction [Selenium deficiency results in increased expression of TNFRSF1A mRNA] (PMID 37422542)
- bisphenol A promotes the reaction [Selenium deficiency results in increased expression of TNFRSF1A protein] (PMID 37422542)
- [bisphenol A co-treated with Fulvestrant] results in increased methylation of TNFRSF9 gene (PMID 31601247)
- [bisphenol A co-treated with Fulvestrant] affects the methylation of TNFSF11 gene (PMID 31601247)
- [bisphenol A co-treated with Fulvestrant] results in decreased methylation of TNIK gene (PMID 31601247)
- [bisphenol A co-treated with Fulvestrant] results in increased methylation of TNNT1 gene (PMID 31601247)
- [bisphenol A co-treated with Fulvestrant] affects the methylation of TNR gene (PMID 31601247)
- [bisphenol A co-treated with Fulvestrant] results in increased methylation of TNRC18 gene (PMID 31601247)
- [bisphenol A co-treated with Fulvestrant] results in increased methylation of TNS3 gene (PMID 31601247)
- [bisphenol A co-treated with Fulvestrant] results in increased methylation of TNXB gene (PMID 31601247)
- [bisphenol A co-treated with Fulvestrant] results in increased methylation of TOLLIP gene (PMID 31601247)
- [[ginger extract results in increased abundance of Oils, Volatile] which co-treated with bisphenol A] affects the expression of TOMM6 protein (PMID 33376534)
- [bisphenol A co-treated with Fulvestrant] results in increased methylation of TOP1MT gene (PMID 31601247)
- [bisphenol A co-treated with Fulvestrant] results in increased methylation of TOR3A gene (PMID 31601247)
- [bisphenol A co-treated with Fulvestrant] results in increased methylation of TOX gene (PMID 31601247)
- [bisphenol A co-treated with Fulvestrant] results in decreased methylation of TOX2 gene (PMID 31601247)
- 2-(2-amino-3-methoxyphenyl)-4H-1-benzopyran-4-one inhibits the reaction [bisphenol A results in increased phosphorylation of TP53 protein] (PMID 29383186)
- bicalutamide inhibits the reaction [bisphenol A results in increased phosphorylation of TP53 protein] (PMID 29383186)
- bisphenol A inhibits the reaction [Progesterone results in increased expression of TP53 mRNA] (PMID 37009741)
- Curcumin inhibits the reaction [bisphenol A results in decreased expression of TP53 protein] (PMID 23222814)
- Curcumin inhibits the reaction [bisphenol A results in increased expression of TP53 protein] (PMID 24831732)
- Fulvestrant inhibits the reaction [bisphenol A results in increased phosphorylation of TP53 protein] (PMID 29383186)
- Gefitinib inhibits the reaction [bisphenol A results in increased phosphorylation of TP53 protein] (PMID 29383186)
- ICI 164384 inhibits the reaction [bisphenol A results in increased expression of TP53 protein] (PMID 31681507)
- Melatonin inhibits the reaction [bisphenol A results in increased expression of TP53 mRNA] (PMID 36633214)
- Melatonin inhibits the reaction [bisphenol A results in increased expression of TP53 protein] (PMID 36633214)
- Tamoxifen inhibits the reaction [bisphenol A results in increased expression of TP53 protein] (PMID 31681507)
- [naringenin co-treated with bisphenol A] results in increased expression of TP53AIP1 mRNA (PMID 36235125)
- [naringenin metabolite co-treated with bisphenol A] results in increased expression of TP53AIP1 mRNA (PMID 36235125)
- [naringenin metabolite co-treated with bisphenol A] results in increased expression of TP53BP2 mRNA (PMID 36235125)
- [bisphenol A co-treated with Fulvestrant] results in increased methylation of TP63 gene (PMID 31601247)
- [naringenin co-treated with bisphenol A] results in increased expression of TP63 mRNA (PMID 36235125)
- [naringenin metabolite co-treated with bisphenol A] results in increased expression of TP63 mRNA (PMID 36235125)
- [bisphenol A co-treated with Fulvestrant] results in increased methylation of TP73 gene (PMID 31601247)
- [bisphenol A co-treated with Quercetin metabolite] results in increased expression of TP73 mRNA (PMID 36982678)
- [bisphenol A co-treated with Quercetin] results in increased expression of TP73 mRNA (PMID 36982678)
- [naringenin co-treated with bisphenol A] results in increased expression of TP73 mRNA (PMID 36235125)
- [naringenin metabolite co-treated with bisphenol A] results in increased expression of TP73 mRNA (PMID 36235125)
- [bisphenol A co-treated with Fulvestrant] affects the methylation of TPK1 gene (PMID 31601247)
- [ginger extract results in increased abundance of Oils, Volatile] inhibits the reaction [bisphenol A results in decreased expression of TPM4 protein] (PMID 33376534)
- [[ginger extract results in increased abundance of Oils, Volatile] which co-treated with bisphenol A] affects the expression of TPM4 protein (PMID 33376534)
- [bisphenol A co-treated with Fulvestrant] results in increased methylation of TPO gene (PMID 31601247)
- [bisphenol A co-treated with Fulvestrant] results in decreased methylation of TPP1 gene (PMID 31601247)
- [bisphenol A co-treated with Fulvestrant] results in decreased methylation of TPP2 gene (PMID 31601247)
- [bisphenol A co-treated with Fulvestrant] results in increased methylation of TRABD gene (PMID 31601247)
- [naringenin co-treated with bisphenol A] results in increased expression of TRAF2 mRNA (PMID 36235125)
- [naringenin metabolite co-treated with bisphenol A] results in increased expression of TRAF2 mRNA (PMID 36235125)
- [bisphenol A co-treated with Fulvestrant] affects the methylation of TRAF3IP1 gene (PMID 31601247)
- [bisphenol A co-treated with Fulvestrant] results in increased methylation of TRAM2 gene (PMID 31601247)
- [bisphenol A co-treated with Fulvestrant] results in increased methylation of TRAP1 gene (PMID 31601247)
- [bisphenol A co-treated with Fulvestrant] results in increased methylation of TRAPPC10 gene (PMID 31601247)
- [bisphenol A co-treated with Fulvestrant] results in increased methylation of TRAPPC12 gene (PMID 31601247)
- [ginger extract results in increased abundance of Oils, Volatile] inhibits the reaction [bisphenol A results in increased expression of TRAPPC3 protein] (PMID 33376534)
- [[ginger extract results in increased abundance of Oils, Volatile] which co-treated with bisphenol A] affects the expression of TRAPPC6B protein (PMID 33376534)
- [bisphenol A co-treated with Fulvestrant] results in increased methylation of TRAPPC9 gene (PMID 31601247)
- [bisphenol A co-treated with Fulvestrant] results in increased methylation of TRAT1 gene (PMID 31601247)
- [bisphenol A co-treated with Fulvestrant] results in decreased methylation of TRIM10 gene (PMID 31601247)
- [bisphenol A co-treated with Fulvestrant] results in decreased methylation of TRIM16 gene (PMID 31601247)
- [bisphenol A co-treated with Fulvestrant] results in increased methylation of TRIM21 gene (PMID 31601247)
- bisphenol A inhibits the reaction [Progesterone results in increased expression of TRIM22 mRNA] (PMID 37009741)
- [bisphenol A co-treated with Fulvestrant] results in decreased methylation of TRIM40 gene (PMID 31601247)
- [bisphenol A co-treated with Fulvestrant] results in increased methylation of TRIM63 gene (PMID 31601247)
- [bisphenol A co-treated with Fulvestrant] results in increased methylation of TRIM71 gene (PMID 31601247)
- [bisphenol A co-treated with Fulvestrant] results in decreased methylation of TRIML1 gene (PMID 31601247)
- [bisphenol A co-treated with Fulvestrant] results in increased methylation of TRIP12 gene (PMID 31601247)
- [[ginger extract results in increased abundance of Oils, Volatile] which co-treated with bisphenol A] affects the expression of TRMT61A protein (PMID 33376534)
- [bisphenol A co-treated with Fulvestrant] results in decreased methylation of TRPC4AP gene (PMID 31601247)
- [bisphenol A co-treated with Fulvestrant] results in increased methylation of TRPC6 gene (PMID 31601247)
- [bisphenol A co-treated with Fulvestrant] results in decreased methylation of TRPM1 gene (PMID 31601247)
- [bisphenol A co-treated with Fulvestrant] results in increased methylation of TRPM3 gene (PMID 31601247)
- [bisphenol A co-treated with Fulvestrant] results in increased methylation of TRPM6 gene (PMID 31601247)
- [bisphenol A co-treated with Fulvestrant] results in increased methylation of TRPV4 gene (PMID 31601247)
- [bisphenol A co-treated with Fulvestrant] results in increased methylation of TRPV6 gene (PMID 31601247)
- [ginger extract results in increased abundance of Oils, Volatile] inhibits the reaction [bisphenol A results in decreased expression of TRRAP protein] (PMID 33376534)
- [naringenin co-treated with bisphenol A] results in increased expression of TSC1 mRNA (PMID 36235125)
- [bisphenol A co-treated with Fulvestrant] results in increased methylation of TSC22D1 gene (PMID 31601247)
- [bisphenol A co-treated with Fulvestrant] results in increased methylation of TSEN2 gene (PMID 31601247)
- [bisphenol A co-treated with Fulvestrant] results in increased methylation of TSGA13 gene (PMID 31601247)
- bisphenol A inhibits the reaction [[TSHB protein results in increased activity of TSHR protein] which results in increased abundance of Cyclic AMP] (PMID 19766106)
- [bisphenol A co-treated with Fulvestrant] results in increased methylation of TSHR gene (PMID 31601247)
- [bisphenol A co-treated with Fulvestrant] results in increased methylation of TSHZ1 gene (PMID 31601247)
- [bisphenol A co-treated with Fulvestrant] affects the methylation of TSNARE1 gene (PMID 31601247)
- [bisphenol A co-treated with Fulvestrant] results in increased methylation of TSPAN15 gene (PMID 31601247)
- [bisphenol A co-treated with Fulvestrant] results in decreased methylation of TSPAN4 gene (PMID 31601247)
- [bisphenol A co-treated with Fulvestrant] results in increased methylation of TSPAN5 gene (PMID 31601247)
- [bisphenol A co-treated with Fulvestrant] results in increased methylation of TSPAN6 gene (PMID 31601247)
- [bisphenol A co-treated with Fulvestrant] results in increased methylation of TSPAN8 gene (PMID 31601247)
- [bisphenol A co-treated with Fulvestrant] results in increased methylation of TSSC2 gene (PMID 31601247)
- [bisphenol A co-treated with Fulvestrant] results in decreased methylation of TTBK1 gene (PMID 31601247)
- [bisphenol A co-treated with Fulvestrant] results in increased methylation of TTC12 gene (PMID 31601247)
- [bisphenol A co-treated with Fulvestrant] results in increased methylation of TTC19 gene (PMID 31601247)
- [bisphenol A co-treated with Fulvestrant] results in decreased methylation of TTC28 gene (PMID 31601247)
- [ginger extract results in increased abundance of Oils, Volatile] inhibits the reaction [bisphenol A results in decreased expression of TTC39C protein] (PMID 33376534)
- [bisphenol A co-treated with Fulvestrant] results in decreased methylation of TTC7B gene (PMID 31601247)
- [bisphenol A co-treated with Fulvestrant] results in decreased methylation of TTI2 gene (PMID 31601247)
- [[ginger extract results in increased abundance of Oils, Volatile] which co-treated with bisphenol A] affects the expression of TTI2 protein (PMID 33376534)
- [bisphenol A co-treated with Fulvestrant] results in decreased methylation of TTLL11 gene (PMID 31601247)
- bisphenol A inhibits the reaction [Thyroxine binds to TTR protein] (PMID 16478101, 31077750)
- [bisphenol A co-treated with Fulvestrant] results in decreased methylation of TTTY14 gene (PMID 31601247)
- [bisphenol A co-treated with Fulvestrant] results in increased methylation of TTYH1 gene (PMID 31601247)
- [Phenolsulfonphthalein deficiency co-treated with bisphenol A] results in increased expression of TUBA1A protein (PMID 31629898)
- [bisphenol A co-treated with Fulvestrant] results in increased methylation of TUBB gene (PMID 31601247)
- [Phenolsulfonphthalein deficiency co-treated with bisphenol A] results in increased expression of TUBB3 protein (PMID 31629898)
- [[ginger extract results in increased abundance of Oils, Volatile] which co-treated with bisphenol A] affects the expression of TUBGCP3 protein (PMID 33376534)
- bisphenol A results in increased expression of and results in decreased methylation of TUG1 mRNA (PMID 38354435)
- [bisphenol A co-treated with Fulvestrant] results in increased methylation of TUT4 gene (PMID 31601247)
- [bisphenol A co-treated with Fulvestrant] results in increased methylation of TWF2 gene (PMID 31601247)
- [bisphenol A co-treated with Fulvestrant] results in decreased methylation of TXK gene (PMID 31601247)
- [ginger extract results in increased abundance of Oils, Volatile] inhibits the reaction [bisphenol A results in increased expression of TXNDC12 protein] (PMID 33376534)
- [bisphenol A co-treated with Fulvestrant] results in decreased methylation of TYK2 gene (PMID 31601247)
- [bisphenol A co-treated with Fulvestrant] results in increased methylation of TYRO3 gene (PMID 31601247)
- [bisphenol A co-treated with Fulvestrant] results in increased methylation of TYW1 gene (PMID 31601247)
- [bisphenol A co-treated with Fulvestrant] results in increased methylation of UBAP1L gene (PMID 31601247)
- [bisphenol A co-treated with Fulvestrant] results in decreased methylation of UBE2G2 gene (PMID 31601247)
- [bisphenol A co-treated with Fulvestrant] results in decreased methylation of UBE2MP1 gene (PMID 31601247)
- [bisphenol A co-treated with Fulvestrant] results in decreased methylation of UBE2QL1 gene (PMID 31601247)
- [bisphenol A co-treated with Fulvestrant] results in increased methylation of UBR4 gene (PMID 31601247)
- [[ginger extract results in increased abundance of Oils, Volatile] which co-treated with bisphenol A] affects the expression of UBR7 protein (PMID 33376534)
- [bisphenol A co-treated with Fulvestrant] results in decreased methylation of UBXN11 gene (PMID 31601247)
- [[ginger extract results in increased abundance of Oils, Volatile] which co-treated with bisphenol A] affects the expression of UCHL5 protein (PMID 33376534)
- [bisphenol A co-treated with Fulvestrant] results in increased methylation of UCK1 gene (PMID 31601247)
- UGT1A1 polymorphism affects the glucuronidation of bisphenol A (PMID 22154984)
- UGT1A1 protein polymorphism results in decreased glucuronidation of bisphenol A (PMID 26999266)
- UGT1A1 protein results in increased glucuronidation of bisphenol A (PMID 18990428)
- UGT1A3 protein results in increased glucuronidation of bisphenol A (PMID 18990428)
- bisphenol A inhibits the reaction [UGT1A6 protein results in increased glucuronidation of Hymecromone] (PMID 18214896)
- bisphenol A inhibits the reaction [UGT1A6 protein results in increased glucuronidation of Serotonin] (PMID 18214896)
- UGT1A9 protein polymorphism results in increased glucuronidation of bisphenol A (PMID 26999266)
- UGT1A9 protein results in increased glucuronidation of bisphenol A (PMID 18990428, 26999266)
- UGT2A1 protein results in increased glucuronidation of bisphenol A (PMID 25547628)
- UGT2B15 protein affects the metabolism of and affects the activity of bisphenol A (PMID 24980262)
- UGT2B15 protein polymorphism results in increased glucuronidation of bisphenol A (PMID 21404072)
- UGT2B15 protein results in increased glucuronidation of bisphenol A (PMID 18990428, 21404072, 25547628)
- UGT2B4 protein results in increased glucuronidation of bisphenol A (PMID 18990428)
- UGT2B7 protein results in increased glucuronidation of bisphenol A (PMID 18990428)
